presynaptic neuron 2 repression to epilepsy
Adverse outcome pathway 231, AOP-Wiki

Events in order:
1. Molecular initiating event: Reduced, presynaptic neuron 2 activity [cellular level]
2. Key event: Increased, RDX dose [molecular level]
3. Key event: Decreased, GABA [cellular level]
4. Key event: Reduced, GABA-A receptor activation [molecular level]
5. Key event: Decreased, intracellular chloride [cellular level]
6. Key event: Activated, membrane depolarization [cellular level]
7. Key event: Increased, hippocampal hyperdepolarization [molecular level]
8. Key event: Increased, seizure [individual level]
9. Adverse outcome: Increased, epilepsy [individual level]

Causal links:
- Reduced, presynaptic neuron 2 activity leads to Decreased, GABA (adjacent)
- Increased, RDX dose leads to Reduced, GABA-A receptor activation (adjacent)
- Decreased, GABA leads to Reduced, GABA-A receptor activation (adjacent)
- Reduced, GABA-A receptor activation leads to Decreased, intracellular chloride (adjacent)
- Decreased, intracellular chloride leads to Activated, membrane depolarization (adjacent)
- Activated, membrane depolarization leads to Increased, hippocampal hyperdepolarization (adjacent)
- Increased, hippocampal hyperdepolarization leads to Increased, seizure (adjacent)
- Increased, seizure leads to Increased, epilepsy (adjacent)